EC 2.1.1.182: 16S rRNA (adenine(1518)-N(6)/adenine(1519)-N(6))-dimethyltransferase (part 2 of 2)

Reaction catalysed:
- adenosine(1518)/adenosine(1519) in 16S rRNA + 4 S-adenosyl-L-methionine = N(6)-dimethyladenosine(1518)/N(6)-dimethyladenosine(1519) in 16S rRNA + 4 S-adenosyl-L-homocysteine + 4 H(+)
Comments:
- KsgA introduces the most highly conserved ribosomal RNA modification, the dimethylation of adenine(1518) and adenine(1519) in 16S rRNA.
- Strains lacking the methylase are resistant to kasugamycin.
- Formerly EC 2.1.1.48.
Class: Transferases (EC 2.-.-.-) > Transferring one-carbon groups (EC 2.1.-.-) > Methyltransferases (EC 2.1.1.-)
Rhea reactions: adenosine(1518)/adenosine(1519) in 16S rRNA + 4 S-adenosyl-L-methionine = N(6)-dimethyladenosine(1518)/N(6)-dimethyladenosine(1519) in 16S rRNA + 4 S-adenosyl-L-homocysteine + 4 H(+) (RHEA:19609)

- Lysinibacillus sphaericus (strain C3-41): rsmA (B1HS82)
- Macrococcoides caseolyticum (strain JCSC5402) (Macrococcus caseolyticus): rsmA (B9E8V8)
- Magnetococcus marinus (strain ATCC BAA-1437 / JCM 17883 / MC-1): rsmA (A0LA32)
- Malacoplasma penetrans (strain HF-2) (Mycoplasma penetrans): rsmA (Q8EU92)
- Mannheimia succiniciproducens (strain KCTC 0769BP / MBEL55E): rsmA (Q65UX3)
- Maricaulis maris (strain MCS10) (Caulobacter maris): rsmA (Q0AQC3)
- Maridesulfovibrio salexigens (strain ATCC 14822 / DSM 2638 / NCIMB 8403 / VKM B-1763) (Desulfovibrio salexigens): rsmA (C6BSW3)
- Marinobacter nauticus (strain ATCC 700491 / DSM 11845 / VT8) (Marinobacter aquaeolei): rsmA (A1U6F8)
- Marinomonas sp. (strain MWYL1): rsmA (A6VU53)
- Mesomycoplasma hyopneumoniae (strain 232) (Mycoplasma hyopneumoniae): rsmA (Q5ZZN4)
- Mesomycoplasma hyopneumoniae (strain 7448) (Mycoplasma hyopneumoniae): rsmA (Q4A775)
- Mesomycoplasma hyopneumoniae (strain J / ATCC 25934 / NCTC 10110) (Mycoplasma hyopneumoniae): rsmA (Q4A936)
- Mesoplasma florum (strain ATCC 33453 / NBRC 100688 / NCTC 11704 / L1) (Acholeplasma florum): rsmA (Q6F2B4)
- Mesorhizobium japonicum (strain LMG 29417 / CECT 9101 / MAFF 303099) (Mesorhizobium loti (strain MAFF 303099)): rsmA (Q984S7)
- Metamycoplasma arthritidis (strain 158L3-1) (Mycoplasma arthritidis): rsmA (B3PLS2)
- Methylibium petroleiphilum (strain ATCC BAA-1232 / LMG 22953 / PM1): rsmA (A2SC77)
- Methylobacillus flagellatus (strain ATCC 51484 / DSM 6875 / VKM B-1610 / KT): rsmA (Q1GZB8)
- Methylobacterium radiotolerans (strain ATCC 27329 / DSM 1819 / JCM 2831 / NBRC 15690 / NCIMB 10815 / 0-1): rsmA (B1LVB8)
- Methylococcus capsulatus (strain ATCC 33009 / NCIMB 11132 / Bath): rsmA (Q60B77)
- Moorella thermoacetica (strain ATCC 39073 / JCM 9320): rsmA (Q2RME8)
- Mycobacterium avium (strain 104): rsmA (A0QBW0)
- Mycobacterium bovis (strain ATCC BAA-935 / AF2122/97): rsmA (P66661)
- Mycobacterium bovis (strain BCG / Pasteur 1173P2): rsmA (A1KHE8)
- Mycobacterium bovis (strain BCG / Tokyo 172 / ATCC 35737 / TMC 1019): rsmA (C1AM01)
- Mycobacterium leprae (strain Br4923): rsmA (B8ZU59)
- Mycobacterium leprae (strain TN): rsmA (Q9CD52)
- Mycobacterium sp. (strain JLS): rsmA (A3Q5I0)
- Mycobacterium sp. (strain KMS): rsmA (A1UL32)
- Mycobacterium sp. (strain MCS): rsmA (Q1B416)
- Mycobacterium tuberculosis (strain ATCC 25177 / H37Ra): rsmA (A5U153)
- Mycobacterium tuberculosis (strain ATCC 25618 / H37Rv): ksgA (P9WH07)
- Mycobacterium tuberculosis (strain CDC 1551 / Oshkosh): ksgA (P9WH06)
- Mycolicibacterium gilvum (strain PYR-GCK) (Mycobacterium gilvum (strain PYR-GCK)): rsmA (A4T6P3)
- Mycolicibacterium paratuberculosis (strain ATCC BAA-968 / K-10) (Mycobacterium paratuberculosis): rsmA (Q741W2)
- Mycolicibacterium vanbaalenii (strain DSM 7251 / JCM 13017 / BCRC 16820 / KCTC 9966 / NRRL B-24157 / PYR-1) (Mycobacterium vanbaalenii): rsmA (A1TEH3)
- Mycoplasma capricolum subsp. capricolum (strain California kid / ATCC 27343 / NCTC 10154): rsmA (P43038)
- Mycoplasma mobile (strain ATCC 43663 / 163K / NCTC 11711) (Mesomycoplasma mobile): rsmA (Q6KH80)
- Mycoplasma mycoides subsp. mycoides SC (strain CCUG 32753 / NCTC 10114 / PG1): rsmA (Q6MUM4)
- Mycoplasmoides gallisepticum (strain R(low / passage 15 / clone 2)) (Mycoplasma gallisepticum): rsmA (Q7NC69)
- Mycoplasmoides genitalium (strain ATCC 33530 / DSM 19775 / NCTC 10195 / G37) (Mycoplasma genitalium): rsmA (P47701)
- Mycoplasmoides pneumoniae (strain ATCC 29342 / M129 / Subtype 1) (Mycoplasma pneumoniae): rsmA (P75113)
- Mycoplasmopsis pulmonis (strain UAB CTIP) (Mycoplasma pulmonis): rsmA (Q98RJ3)
- Mycoplasmopsis synoviae (strain 53) (Mycoplasma synoviae): rsmA (Q4A645)
- Myxococcus xanthus (strain DK1622): rsmA (Q1DAP2)
- Natranaerobius thermophilus (strain ATCC BAA-1301 / DSM 18059 / JW/NM-WN-LF): rsmA (B2A3L9)
- Neisseria gonorrhoeae (strain ATCC 700825 / FA 1090): rsmA (Q5F9W4)
- Neisseria gonorrhoeae (strain NCCP11945): rsmA (B4RJV5)
- Neisseria meningitidis serogroup A / serotype 4A (strain DSM 15465 / Z2491): rsmA (Q9JVC2)
- Neisseria meningitidis serogroup B (strain ATCC BAA-335 / MC58): rsmA (Q9K0B7)
- Neisseria meningitidis serogroup C (strain 053442): rsmA (A9M352)
- Neisseria meningitidis serogroup C / serotype 2a (strain ATCC 700532 / DSM 15464 / FAM18): rsmA (A1KSW0)
- Nitratidesulfovibrio vulgaris (strain ATCC 29579 / DSM 644 / CCUG 34227 / NCIMB 8303 / VKM B-1760 / Hildenborough) (Desulfovibrio vulgaris): rsmA (Q72B41)
- Nitratidesulfovibrio vulgaris (strain DP4) (Desulfovibrio vulgaris): rsmA (A1VD65)
- Nitrobacter hamburgensis (strain DSM 10229 / NCIMB 13809 / X14): rsmA (Q1QKW0)
- Nitrobacter winogradskyi (strain ATCC 25391 / DSM 10237 / CIP 104748 / NCIMB 11846 / Nb-255): rsmA (Q3SRZ8)
- Nitrosococcus oceani (strain ATCC 19707 / BCRC 17464 / JCM 30415 / NCIMB 11848 / C-107): rsmA (Q3JAF3)
- Nitrosomonas europaea (strain ATCC 19718 / CIP 103999 / KCTC 2705 / NBRC 14298): rsmA (Q82W15)
- Nitrosomonas eutropha (strain DSM 101675 / C91 / Nm57): rsmA (Q0AGQ8)
- Nitrosospira multiformis (strain ATCC 25196 / NCIMB 11849 / C 71): rsmA (Q2YBP5)
- Nocardia farcinica (strain IFM 10152): rsmA (Q5YPY6)
- Nostoc punctiforme (strain ATCC 29133 / PCC 73102): rsmA (B2J0A6)
- Nostoc sp. (strain PCC 7120 / SAG 25.82 / UTEX 2576): rsmA (Q8YS62)
- Novosphingobium aromaticivorans (strain ATCC 700278 / DSM 12444 / CCUG 56034 / CIP 105152 / NBRC 16084 / F199): rsmA (Q2G9Z2)
- Oceanobacillus iheyensis (strain DSM 14371 / CIP 107618 / JCM 11309 / KCTC 3954 / HTE831): rsmA (P59155)
- Oenococcus oeni (strain ATCC BAA-331 / PSU-1): rsmA (Q04DR8)
- Oleidesulfovibrio alaskensis (strain ATCC BAA-1058 / DSM 17464 / G20) (Desulfovibrio alaskensis): rsmA (Q30ZP0)
- Onion yellows phytoplasma (strain OY-M): rsmA (Q6YPJ4)
- Opitutus terrae (strain DSM 11246 / JCM 15787 / PB90-1): rsmA (B1ZW80)
- Paenarthrobacter aurescens (strain TC1): rsmA (A1R4F7)
- Parabacteroides distasonis (strain ATCC 8503 / DSM 20701 / CIP 104284 / JCM 5825 / NCTC 11152): rsmA (A6LF39)
- Paraburkholderia phymatum (strain DSM 17167 / CIP 108236 / LMG 21445 / STM815) (Burkholderia phymatum): rsmA (B2JCX3)
- Paraburkholderia phytofirmans (strain DSM 17436 / LMG 22146 / PsJN) (Burkholderia phytofirmans): rsmA (B2SX63)
- Paraburkholderia xenovorans (strain LB400): rsmA (Q145L1)
- Paracidovorax citrulli (strain AAC00-1) (Acidovorax citrulli): rsmA (A1TWF5)
- Paracoccus denitrificans (strain Pd 1222): rsmA (A1B0G4)
- Paramagnetospirillum magneticum (strain ATCC 700264 / AMB-1) (Magnetospirillum magneticum): rsmA (Q2W0V3)
- Parasynechococcus marenigrum (strain WH8102): rsmA (Q7U7D3)
- Pasteurella multocida (strain Pm70): rsmA (Q9CLL5)
- Pectobacterium atrosepticum (strain SCRI 1043 / ATCC BAA-672) (Erwinia carotovora subsp. atroseptica): rsmA (Q6D0E0)
- Pectobacterium carotovorum subsp. carotovorum (strain PC1): rsmA (C6DEY6)
- Pediococcus pentosaceus (strain ATCC 25745 / CCUG 21536 / LMG 10740 / 183-1w): rsmA (Q03HF6)
- Pelagibacter ubique (strain HTCC1062): rsmA (Q4FMR0)
- Pelotomaculum thermopropionicum (strain DSM 13744 / JCM 10971 / SI): rsmA (A5D673)
- Persephonella marina (strain DSM 14350 / EX-H1): rsmA (C0QUE5)
- Phenylobacterium zucineum (strain HLK1): rsmA (B4RBS4)
- Phocaeicola vulgatus (strain ATCC 8482 / DSM 1447 / JCM 5826 / CCUG 4940 / NBRC 14291 / NCTC 11154) (Bacteroides vulgatus): rsmA (A6L1N4)
- Photobacterium profundum (strain SS9): rsmA (Q6LV41)
- Photorhabdus laumondii subsp. laumondii (strain DSM 15139 / CIP 105565 / TT01) (Photorhabdus luminescens subsp. laumondii): rsmA (Q7N8V7)
- Phytoplasma australiense: rsmA (B1V9I5)
- Picosynechococcus sp. (strain ATCC 27264 / PCC 7002 / PR-6) (Agmenellum quadruplicatum): rsmA (B1XIV9)
- Polaromonas naphthalenivorans (strain CJ2): rsmA (A1VUN7)
- Polaromonas sp. (strain JS666 / ATCC BAA-500): rsmA (Q121Q5)
- Porphyromonas gingivalis (strain ATCC 33277 / DSM 20709 / CIP 103683 / JCM 12257 / NCTC 11834 / 2561): rsmA (B2RHC2)
- Porphyromonas gingivalis (strain ATCC BAA-308 / W83): rsmA (Q7MXN7)
- Prochlorococcus marinus (strain AS9601): rsmA (A2BR00)
- Prochlorococcus marinus (strain MIT 9211): rsmA (A9B9Y0)
- Prochlorococcus marinus (strain MIT 9215): rsmA (A8G4P1)
- Prochlorococcus marinus (strain MIT 9301): rsmA (A3PCS3)
- Prochlorococcus marinus (strain MIT 9303): rsmA (A2CA51)
- Prochlorococcus marinus (strain MIT 9312): rsmA (Q31B19)
- Prochlorococcus marinus (strain MIT 9313): rsmA (Q7V7W0)
- Prochlorococcus marinus (strain MIT 9515): rsmA (A2BWR2)
- Prochlorococcus marinus (strain NATL1A): rsmA (A2C1Z5)
- Prochlorococcus marinus (strain NATL2A): rsmA (Q46L58)
- Prochlorococcus marinus (strain SARG / CCMP1375 / SS120): rsmA (Q7VCH7)
- Prochlorococcus marinus subsp. pastoris (strain CCMP1986 / NIES-2087 / MED4): rsmA (Q7V1E1)
- Prosthecochloris aestuarii (strain DSM 271 / SK 413): rsmA (B4S787)
- Proteus mirabilis (strain HI4320): rsmA (B4F2I2)
- Protochlamydia amoebophila (strain UWE25): rsmA (Q6ME80)
- Pseudoalteromonas translucida (strain TAC 125): rsmA (Q3IFD1)
- Pseudomonas aeruginosa (strain ATCC 15692 / DSM 22644 / CIP 104116 / JCM 14847 / LMG 12228 / 1C / PRS 101 / PAO1): rsmA (Q9I5U5)
- Pseudomonas fluorescens (strain ATCC BAA-477 / NRRL B-23932 / Pf-5): rsmA (Q4K4X5)
- Pseudomonas fluorescens (strain Pf0-1): rsmA (Q3K5T2)
- Pseudomonas putida (strain ATCC 47054 / DSM 6125 / CFBP 8728 / NCIMB 11950 / KT2440): rsmA (Q88QT6)
- Pseudomonas savastanoi pv. phaseolicola (strain 1448A / Race 6) (Pseudomonas syringae pv. phaseolicola (strain 1448A / Race 6)): rsmA (Q48NT7)
- Pseudomonas syringae pv. syringae (strain B728a): rsmA (Q4ZMG5)
- Pseudomonas syringae pv. tomato (strain ATCC BAA-871 / DC3000): rsmA (Q88A46)
- Psychrobacter arcticus (strain DSM 17307 / VKM B-2377 / 273-4): rsmA (Q4FT44)
- Psychrobacter cryohalolentis (strain ATCC BAA-1226 / DSM 17306 / VKM B-2378 / K5): rsmA (Q1QAR8)
- Psychromonas ingrahamii (strain DSM 17664 / CCUG 51855 / 37): rsmA (A1STS1)
- Ralstonia nicotianae (strain ATCC BAA-1114 / GMI1000) (Ralstonia solanacearum): rsmA (Q8Y219)
- Rhizobium etli (strain ATCC 51251 / DSM 11541 / JCM 21823 / NBRC 15573 / CFN 42): rsmA (Q2KA84)
- Rhizobium etli (strain CIAT 652): rsmA (B3PUU6)
- Rhizobium johnstonii (strain DSM 114642 / LMG 32736 / 3841) (Rhizobium leguminosarum bv. viciae): rsmA (Q1MJ01)
- Rhizobium leguminosarum bv. trifolii (strain WSM2304): rsmA (B5ZWD8)
- Rhizobium meliloti (strain 1021) (Ensifer meliloti) (Sinorhizobium meliloti): rsmA (Q92QZ1)
- Rhodococcus erythropolis (strain PR4 / NBRC 100887): rsmA (C1A383)
- Rhodococcus jostii (strain RHA1): rsmA (Q0S4T6)
- Rhodococcus opacus (strain B4): rsmA (C1AXY5)
- Rhodopirellula baltica (strain DSM 10527 / NCIMB 13988 / SH1): rsmA (Q7UIR4)
- Rhodopseudomonas palustris (strain ATCC BAA-98 / CGA009): rsmA (Q6N5B4)
- Rhodopseudomonas palustris (strain BisA53): rsmA (Q07LF4)
- Rhodopseudomonas palustris (strain BisB18): rsmA (Q215S4)
- Rhodopseudomonas palustris (strain BisB5): rsmA (Q135P2)
- Rhodopseudomonas palustris (strain HaA2): rsmA (Q2IX80)
- Rhodopseudomonas palustris (strain TIE-1): rsmA (B3Q9S4)
- Rhodospirillum rubrum (strain ATCC 11170 / ATH 1.1.1 / DSM 467 / LMG 4362 / NCIMB 8255 / S1): rsmA (Q2RXA9)
- Rickettsia africae (strain ESF-5): rsmA (C3PPC3)
- Rickettsia akari (strain Hartford): rsmA (A8GPG7)
- Rickettsia bellii (strain OSU 85-389): rsmA (A8GXS7)
- Rickettsia bellii (strain RML369-C): rsmA (Q1RK29)
- Rickettsia canadensis (strain McKiel): rsmA (A8EZN3)
- Rickettsia conorii (strain ATCC VR-613 / Malish 7): rsmA (Q92GV0)
- Rickettsia felis (strain ATCC VR-1525 / URRWXCal2) (Rickettsia azadi): rsmA (Q4UMV1)
- Rickettsia peacockii (strain Rustic): rsmA (C4K2J5)
- Rickettsia prowazekii (strain Madrid E): rsmA (O05952)
- Rickettsia rickettsii (strain Sheila Smith): rsmA (A8GT85)
- Rickettsia typhi (strain ATCC VR-144 / Wilmington): rsmA (Q68W66)
- Rippkaea orientalis (strain PCC 8801 / RF-1) (Cyanothece sp. (strain PCC 8801)): rsmA (B7JWJ7)
- Roseobacter denitrificans (strain ATCC 33942 / OCh 114) (Erythrobacter sp. (strain OCh 114)) (Roseobacter denitrificans): rsmA (Q164G1)
- Rubrobacter xylanophilus (strain DSM 9941 / JCM 11954 / NBRC 16129 / PRD-1): rsmA (Q1AXL9)
- Ruegeria pomeroyi (strain ATCC 700808 / DSM 15171 / DSS-3) (Silicibacter pomeroyi): rsmA (Q5LQN0)
- Ruegeria sp. (strain TM1040) (Silicibacter sp.): rsmA (Q1GI39)
- Saccharophagus degradans (strain 2-40 / ATCC 43961 / DSM 17024): rsmA (Q21MT0)
- Salinibacter ruber (strain DSM 13855 / M31): rsmA (Q2S0I2)
- Salmonella agona (strain SL483): rsmA (B5F771)
- Salmonella arizonae (strain ATCC BAA-731 / CDC346-86 / RSK2980): rsmA (A9MQG2)
- Salmonella choleraesuis (strain SC-B67): rsmA (Q57TH0)
- Salmonella dublin (strain CT_02021853): rsmA (B5FI34)
- Salmonella enteritidis PT4 (strain P125109): rsmA (B5R1S8)
- Salmonella gallinarum (strain 287/91 / NCTC 13346): rsmA (B5RGC2)
- Salmonella heidelberg (strain SL476): rsmA (B4TJ47)
- Salmonella newport (strain SL254): rsmA (B4T6L6)
- Salmonella paratyphi A (strain AKU_12601): rsmA (B5BL27)
- Salmonella paratyphi A (strain ATCC 9150 / SARB42): rsmA (Q5PDD9)
- Salmonella paratyphi B (strain ATCC BAA-1250 / SPB7): rsmA (A9MYM4)
- Salmonella paratyphi C (strain RKS4594): rsmA (C0Q5E7)
- Salmonella schwarzengrund (strain CVM19633): rsmA (B4TWT6)
- Salmonella typhi: rsmA (Q8Z9J7)
- Salmonella typhimurium (strain LT2 / SGSC1412 / ATCC 700720): rsmA (Q56016)
- Serratia proteamaculans (strain 568): rsmA (A8G9P0)
- Shewanella amazonensis (strain ATCC BAA-1098 / SB2B): rsmA (A1S9G5)
- Shewanella baltica (strain OS155 / ATCC BAA-1091): rsmA (A3D188)
- Shewanella baltica (strain OS185): rsmA (A6WK59)
- Shewanella baltica (strain OS195): rsmA (A9L438)
- Shewanella baltica (strain OS223): rsmA (B8EB35)
- Shewanella denitrificans (strain OS217 / ATCC BAA-1090 / DSM 15013): rsmA (Q12K59)
- Shewanella frigidimarina (strain NCIMB 400): rsmA (Q07YJ8)
- Shewanella halifaxensis (strain HAW-EB4): rsmA (B0TV52)
- Shewanella loihica (strain ATCC BAA-1088 / PV-4): rsmA (A3QBA3)
- Shewanella oneidensis (strain ATCC 700550 / JCM 31522 / CIP 106686 / LMG 19005 / NCIMB 14063 / MR-1): rsmA (Q8EB93)
- Shewanella pealeana (strain ATCC 700345 / ANG-SQ1): rsmA (A8H0V2)
- Shewanella piezotolerans (strain WP3 / JCM 13877): rsmA (B8CSX5)
- Shewanella putrefaciens (strain CN-32 / ATCC BAA-453): rsmA (A4Y435)
- Shewanella sediminis (strain HAW-EB3): rsmA (A8FRV2)
- Shewanella sp. (strain ANA-3): rsmA (A0L064)
- Shewanella sp. (strain MR-4): rsmA (Q0HLT2)
- Shewanella sp. (strain MR-7): rsmA (Q0HS06)
- Shewanella sp. (strain W3-18-1): rsmA (A1RMU8)
- Shewanella woodyi (strain ATCC 51908 / MS32): rsmA (B1KGH9)
- Shigella boydii serotype 18 (strain CDC 3083-94 / BS512): rsmA (B2U259)
- Shigella boydii serotype 4 (strain Sb227): rsmA (Q326I2)
- Shigella dysenteriae serotype 1 (strain Sd197): rsmA (Q32K43)
- Shigella flexneri: rsmA (Q83MG8)
- Shigella flexneri serotype 5b (strain 8401): rsmA (Q0T8E4)
- Shigella sonnei (strain Ss046): rsmA (Q3Z5V8)
- Shouchella clausii (strain KSM-K16) (Alkalihalobacillus clausii): rsmA (Q5WLW2)
- Sinorhizobium fredii (strain NBRC 101917 / NGR234): rsmA (C3M9C2)
- Sinorhizobium medicae (strain WSM419) (Ensifer medicae): rsmA (A6U7I6)
- Sodalis glossinidius (strain morsitans): rsmA (Q2NVX6)
- Sphingopyxis alaskensis (strain DSM 13593 / LMG 18877 / RB2256) (Sphingomonas alaskensis): rsmA (Q1GT31)
- Staphylococcus aureus (strain COL): rsmA (Q5HII3)
- Staphylococcus aureus (strain JH1): rsmA (A6TYW7)
- Staphylococcus aureus (strain JH9): rsmA (A5IQ45)
- Staphylococcus aureus (strain MRSA252): rsmA (Q6GJH8)
- Staphylococcus aureus (strain MSSA476): rsmA (Q6GBZ5)
- Staphylococcus aureus (strain MW2): rsmA (P66663)
- Staphylococcus aureus (strain Mu3 / ATCC 700698): rsmA (A7WYP0)
- Staphylococcus aureus (strain Mu50 / ATCC 700699): rsmA (Q932G1)
- Staphylococcus aureus (strain N315): rsmA (P66662)
- Staphylococcus aureus (strain NCTC 8325 / PS 47): rsmA (Q2G0T0)
- Staphylococcus aureus (strain Newman): rsmA (A6QEE6)
- Staphylococcus aureus (strain USA300 / TCH1516): rsmA (A8Z0Y8)
- Staphylococcus aureus (strain USA300): rsmA (Q2FJE9)
- Staphylococcus aureus (strain bovine RF122 / ET3-1): rsmA (Q2YVV2)
- Staphylococcus carnosus (strain TM300): rsmA (B9DLD0)
- Staphylococcus epidermidis (strain ATCC 12228 / FDA PCI 1200): rsmA (Q8CQU5)
- Staphylococcus epidermidis (strain ATCC 35984 / DSM 28319 / BCRC 17069 / CCUG 31568 / BM 3577 / RP62A): rsmA (Q5HRR2)
- Staphylococcus haemolyticus (strain JCSC1435): rsmA (Q4L3F0)
- Staphylococcus saprophyticus subsp. saprophyticus (strain ATCC 15305 / DSM 20229 / NCIMB 8711 / NCTC 7292 / S-41): rsmA (Q49V02)
- Streptococcus agalactiae serotype III (strain NEM316): rsmA (Q8E3D7)
- Streptococcus agalactiae serotype Ia (strain ATCC 27591 / A909 / CDC SS700): rsmA (Q3JZA5)
- Streptococcus agalactiae serotype V (strain ATCC BAA-611 / 2603 V/R): rsmA (Q8DXR8)
- Streptococcus equi subsp. equi (strain 4047): rsmA (C0M8P2)
- Streptococcus equi subsp. zooepidemicus (strain H70): rsmA (C0MF36)
- Streptococcus equi subsp. zooepidemicus (strain MGCS10565): rsmA (B4U0U9)
- Streptococcus gordonii (strain Challis / ATCC 35105 / BCRC 15272 / CH1 / DL1 / V288): rsmA (A8AUQ4)
- Streptococcus mutans serotype c (strain ATCC 700610 / UA159): rsmA (P59156)
- Streptococcus pneumoniae (strain 70585): rsmA (C1CA29)
- Streptococcus pneumoniae (strain ATCC 700669 / Spain 23F-1): rsmA (B8ZNY9)
- Streptococcus pneumoniae (strain ATCC BAA-255 / R6): rsmA (Q8DND3)
- Streptococcus pneumoniae (strain CGSP14): rsmA (B2IM67)
- Streptococcus pneumoniae (strain Hungary19A-6): rsmA (B1I8T7)
- Streptococcus pneumoniae (strain JJA): rsmA (C1CGR5)
- Streptococcus pneumoniae (strain P1031): rsmA (C1CMT3)
- Streptococcus pneumoniae (strain Taiwan19F-14): rsmA (C1CTN9)
- Streptococcus pneumoniae serotype 19F (strain G54): rsmA (B5E2H6)
- Streptococcus pneumoniae serotype 2 (strain D39 / NCTC 7466): rsmA (Q04II4)
- Streptococcus pneumoniae serotype 4 (strain ATCC BAA-334 / TIGR4): rsmA (Q97NN5)
- Streptococcus pyogenes serotype M1: rsmA (Q9A1I0)
- Streptococcus pyogenes serotype M12 (strain MGAS2096): rsmA (Q1JDL6)
- Streptococcus pyogenes serotype M12 (strain MGAS9429): rsmA (Q1JNI8)
- Streptococcus pyogenes serotype M18 (strain MGAS8232): rsmA (Q8P2N8)
- Streptococcus pyogenes serotype M2 (strain MGAS10270): rsmA (Q1JIN6)
- Streptococcus pyogenes serotype M28 (strain MGAS6180): rsmA (Q48VC6)
- Streptococcus pyogenes serotype M3 (strain ATCC BAA-595 / MGAS315): rsmA (P0DF12)
- Streptococcus pyogenes serotype M3 (strain SSI-1): rsmA (P0DF13)
- Streptococcus pyogenes serotype M4 (strain MGAS10750): rsmA (Q1J8J4)
- Streptococcus pyogenes serotype M5 (strain Manfredo): rsmA (A2RCH2)
- Streptococcus pyogenes serotype M6 (strain ATCC BAA-946 / MGAS10394): rsmA (Q5XDX4)
- Streptococcus sanguinis (strain SK36): rsmA (A3CQN5)
- Streptococcus thermophilus (strain ATCC BAA-250 / LMG 18311): rsmA (Q5M2L6)
- Streptococcus thermophilus (strain ATCC BAA-491 / LMD-9): rsmA (Q03IR2)
- Streptococcus thermophilus (strain CNRZ 1066): rsmA (Q5LY12)
- Streptococcus uberis (strain ATCC BAA-854 / 0140J): rsmA (B9DVT4)
- Streptomyces avermitilis (strain ATCC 31267 / DSM 46492 / JCM 5070 / NBRC 14893 / NCIMB 12804 / NRRL 8165 / MA-4680): rsmA (Q82HC3)
- Streptomyces coelicolor (strain ATCC BAA-471 / A3(2) / M145): rsmA (Q9K3R5)
- Streptomyces griseus subsp. griseus (strain JCM 4626 / CBS 651.72 / NBRC 13350 / KCC S-0626 / ISP 5235): rsmA (B1VUF9)
- Sulfurihydrogenibium sp. (strain YO3AOP1): rsmA (B2V963)
- Sulfurimonas denitrificans (strain ATCC 33889 / DSM 1251) (Thiomicrospira denitrificans (strain ATCC 33889 / DSM 1251)): rsmA (Q30NR7)
- Symbiobacterium thermophilum (strain DSM 24528 / JCM 14929 / IAM 14863 / T): rsmA (Q67JB9)
- Synechococcus elongatus (strain ATCC 33912 / PCC 7942 / FACHB-805) (Anacystis nidulans R2): rsmA (Q31RH6)
- Synechococcus sp. (strain ATCC 27144 / PCC 6301 / SAUG 1402/1) (Anacystis nidulans): rsmA (Q5N2S8)
- Synechococcus sp. (strain CC9311): rsmA (Q0I9S3)
- Synechococcus sp. (strain CC9605): rsmA (Q3AKE0)
- Synechococcus sp. (strain CC9902): rsmA (Q3AXF3)
- Synechococcus sp. (strain JA-2-3B'a(2-13)) (Cyanobacteria bacterium Yellowstone B-Prime): rsmA (Q2JMR8)
- Synechococcus sp. (strain JA-3-3Ab) (Cyanobacteria bacterium Yellowstone A-Prime): rsmA (Q2JVW2)
- Synechococcus sp. (strain RCC307): rsmA (A5GTK9)
- Synechococcus sp. (strain WH7803): rsmA (A5GLH7)
- Synechocystis sp. (strain ATCC 27184 / PCC 6803 / Kazusa): rsmA (P72666)
- Syntrophotalea carbinolica (strain DSM 2380 / NBRC 103641 / GraBd1) (Pelobacter carbinolicus): rsmA (Q3A3G8)
- Syntrophus aciditrophicus (strain SB): rsmA (Q2LSQ6)
- Thermobifida fusca (strain YX): rsmA (Q47SX4)
- Thermosynechococcus vestitus (strain NIES-2133 / IAM M-273 / BP-1): rsmA (P59157)
- Thermotoga maritima (strain ATCC 43589 / DSM 3109 / JCM 10099 / NBRC 100826 / MSB8): rsmA (Q9X1F1)
- Thermotoga neapolitana (strain ATCC 49049 / DSM 4359 / NBRC 107923 / NS-E): rsmA (B9K8F0)
- Thermotoga petrophila (strain ATCC BAA-488 / DSM 13995 / JCM 10881 / RKU-1): rsmA (A5IME8)
- Thermotoga sp. (strain RQ2): rsmA (B1LBH5)
- Thermus thermophilus (strain ATCC 27634 / DSM 579 / HB8): rsmA (Q5SM60)
- Thermus thermophilus (strain ATCC BAA-163 / DSM 7039 / HB27): rsmA (Q72GC7)
- Thiobacillus denitrificans (strain ATCC 25259 / T1): rsmA (Q3SGF7)
- Tolumonas auensis (strain DSM 9187 / NBRC 110442 / TA 4): rsmA (C4L9L4)
- Treponema denticola (strain ATCC 35405 / DSM 14222 / CIP 103919 / JCM 8153 / KCTC 15104): rsmA (Q73NS2)
- Treponema pallidum (strain DSM 117211 / Nichols): rsmA (O83357)
- Treponema pallidum subsp. pallidum (strain SS14): rsmA (B2S2T4)
- Trichormus variabilis (strain ATCC 29413 / PCC 7937) (Anabaena variabilis): rsmA (Q3M3F3)
- Ureaplasma parvum serovar 3 (strain ATCC 27815 / 27 / NCTC 11736): rsmA (B1AJP2)
- Ureaplasma parvum serovar 3 (strain ATCC 700970): rsmA (Q9PPN8)
- Ureaplasma urealyticum serovar 10 (strain ATCC 33699 / Western): rsmA (B5ZCB6)
- Variovorax paradoxus (strain S110): rsmA (C5CS95)
- Verminephrobacter eiseniae (strain EF01-2): rsmA (A1WS95)
- Vibrio atlanticus (strain LGP32) (Vibrio splendidus (strain Mel32)): rsmA (B7VIE2)
- Vibrio campbellii (strain ATCC BAA-1116): rsmA (A7MWC6)
- Vibrio cholerae serotype O1 (strain ATCC 39315 / El Tor Inaba N16961): rsmA (Q9KUS2)
- Vibrio cholerae serotype O1 (strain ATCC 39541 / Classical Ogawa 395 / O395): rsmA (A5F8N2)
- Vibrio parahaemolyticus serotype O3:K6 (strain RIMD 2210633): rsmA (Q87ST6)
- Vibrio vulnificus (strain CMCP6): rsmA (Q8DED2)
- Vibrio vulnificus (strain YJ016): rsmA (Q7MP86)
- Wigglesworthia glossinidia brevipalpis: rsmA (Q8D3I1)
- Wolbachia pipientis subsp. Culex pipiens (strain wPip): rsmA (B3CPY6)
- Wolbachia pipientis wMel: rsmA (Q73IR3)
- Wolbachia sp. subsp. Brugia malayi (strain TRS): rsmA (Q5GSM9)
- Wolbachia sp. subsp. Drosophila simulans (strain wRi): rsmA (C0R5G4)
- Xanthobacter versatilis: rsmA (A7IJ80)
- Xanthomonas campestris pv. campestris (strain 8004): rsmA (Q4UR39)
- Xanthomonas campestris pv. campestris (strain ATCC 33913 / DSM 3586 / NCPPB 528 / LMG 568 / P 25): rsmA (Q8PCE3)
- Xanthomonas campestris pv. campestris (strain B100): rsmA (B0RUI3)
- Xanthomonas citri pv. citri (strain 306): rsmA (Q8PP25)
- Xanthomonas euvesicatoria pv. vesicatoria (strain 85-10) (Xanthomonas campestris pv. vesicatoria): rsmA (Q3BX82)
- Xanthomonas oryzae pv. oryzae (strain KACC10331 / KXO85): rsmA (Q5GWB9)
- Xanthomonas oryzae pv. oryzae (strain MAFF 311018): rsmA (Q2NZI4)
- Xanthomonas oryzae pv. oryzae (strain PXO99A): rsmA (B2SPT3)
- Xylella fastidiosa (strain 9a5c): rsmA (Q9PBJ6)
- Xylella fastidiosa (strain Temecula1 / ATCC 700964): rsmA (Q87C85)
- Yersinia enterocolitica serotype O:8 / biotype 1B (strain NCTC 13174 / 8081): rsmA (A1JJF4)
- Yersinia pestis: rsmA (Q8ZIK5)
- Yersinia pestis (strain Pestoides F): rsmA (A4TQD8)
- Yersinia pestis bv. Antiqua (strain Angola): rsmA (A9QZZ0)
- Yersinia pestis bv. Antiqua (strain Antiqua): rsmA (Q1C0H5)
- Yersinia pestis bv. Antiqua (strain Nepal516): rsmA (Q1CMT2)
- Yersinia pseudotuberculosis serotype I (strain IP32953): rsmA (Q66EQ8)
- Yersinia pseudotuberculosis serotype IB (strain PB1/+): rsmA (B2K487)
- Yersinia pseudotuberculosis serotype O:1b (strain IP 31758): rsmA (A7FMC1)
- Yersinia pseudotuberculosis serotype O:3 (strain YPIII): rsmA (B1JKY3)
- Zymomonas mobilis subsp. mobilis (strain ATCC 31821 / ZM4 / CP4): rsmA (Q5NMX2)
